A KEGG ortholog group

Reactions catalysed:
Protein N(pi)-phospho-L-histidine + D-Fructose <=> Protein histidine + D-Fructose 1-phosphate (R03232)

Pathways:
Fructose and mannose metabolism (map00051)
Phosphotransferase system (PTS) (map02060)

Functional classification:
KEGG Orthology (KO) > Brite Hierarchies > Protein families: signaling and cellular processes > Transporters
Enzymes > 2. Transferases > 2.7  Transferring phosphorus-containing groups > 2.7.1  Phosphotransferases with an alcohol group as acceptor > 2.7.1.202  protein-Npi-phosphohistidine---D-fructose phosphotransferase
Transporters > Phosphotransferase system (PTS) > Enzyme II > Fructose-specific II component

This ortholog is fructose PTS system EIIB component.
KEGG ortholog K11195
Symbol: levE
EC: 2.7.1.202

Genes in model organisms:
Bacillus subtilis subsp. subtilis 168: levE

Cross-references:
COG: COG3444
GO: 0008982
TC: 4.A.6.1.2

References:
Martin-Verstraete I et al. Levanase operon of Bacillus subtilis includes a fructose-specific phosphotransferase system regulating the expression of the operon. J Mol Biol 214:657-71 (1990) PMID:2117666
